MNXR111474: R07891

Reaction: acetyl-CoA (MNXM1104266) + 4 H(+) (MNXM1) + OPC-6-CoA (MNXM738499) = CoA (MNXM727276) + 3-Oxo-OPC8-CoA (MNXM731117)
Mass and charge balanced.
EC numbers: 2.3.1.16 (acetyl-CoA C-acyltransferase)

The same reaction in each source database:
- KEGG R07891: OPC6-CoA + Acetyl-CoA <=> CoA + 3-Oxo-OPC8-CoA
- MetaCyc RXN-10699: 3-oxo-2-(cis-2'-pentenyl)-cyclopentane-1-hexanoyl-CoA + acetyl-CoA <= 3-oxo-2-(cis-2'-pentenyl)-cyclopentane-1-(3-oxooctanoyl)-CoA + coenzyme A
- ModelSEED rxn07681 (R07891): Acetyl-CoA + OPC6-CoA = CoA + 3-Oxo-OPC8-CoA
- ModelSEED rxn21062 (RXN-10699.c): CoA + OPC8-3-ketoacyl-CoA = Acetyl-CoA + OPC6-CoA
- ModelSEED rxn28154 (RXN-10699.m): CoA + OPC8-3-ketoacyl-CoA = Acetyl-CoA + OPC6-CoA
- ModelSEED rxn28155 (RXN-10699.x): CoA + OPC8-3-ketoacyl-CoA = Acetyl-CoA + OPC6-CoA
- ModelSEED rxn38300 (RXN-10699.e): CoA + OPC8-3-ketoacyl-CoA = Acetyl-CoA + OPC6-CoA
